Pathway: N-acetylmuramate degradation
Organism: Salinibacter ruber (strain DSM 13855 / M31)

Class: Amino-sugar metabolism

Member: N-acetylmuramic acid 6-phosphate etherase, gene murQ (SRU_0065), UniProt Q2S6G3, EC 4.2.1.126
  N-acetyl-D-muramate 6-phosphate + H2O = N-acetyl-D-glucosamine 6-phosphate + (R)-lactate [RHEA:26410]
  Function: Specifically catalyzes the cleavage of the D-lactyl ether substituent of MurNAc 6-phosphate, producing GlcNAc 6-phosphate and D-lactate.
  Evidence for the pathway: by sequence model
